Alpha-N-acetylgalactosaminidase (gene (GENBANK) PUTATIVE GFO/IDH/MOCA FAMILY OXIDOREDUCTASE, UniProt Q5LGW9, HMDBP13597); also called Glycosyl hydrolase family 109 protein

Organism: Bacteroides fragilis NCTC 9343
EC: 3.2.1.49
Specific function: Glycosidase that has specific alpha-N-acetylgalactosaminidase activity.
Domains: GFO_IDH_MocA (PF01408)

Reactions
Water + IV3GalNAca-Gb4Cer = N-Acetyl-b-D-galactosamine + Globoside (experimental data; R05966)

Associated metabolites
Hapten

Gene Ontology
Biological process: metabolic process
Molecular function: nucleotide binding; alpha-N-acetylgalactosaminidase activity

References
PMID 15746427, PMID 17401360